A KEGG ortholog group

Pathways
Biofilm formation - Vibrio cholerae (map05111)

Functional classification
KEGG Orthology (KO) > Brite Hierarchies > Protein families: signaling and cellular processes > Secretion system
Secretion system > Type II secretion system > MSHA pilus biogenesis protein

Name of this ortholog: MSHA pilin protein MshC
KEGG ortholog K10926
Symbol: mshC

Cross-references
COG: COG2165

References
Toma C et al. Minor pilin subunits are conserved in Vibrio cholerae type IV pili. FEMS Immunol Med Microbiol 33:35-40 (2002) doi:10.1111/j.1574-695X.2002.tb00569.x
